lovastatin
Type: chemical
Organism: Homo sapiens
Identifier: CHEBI:40303

Targets:
1. lovastatin (chemical) up-regulates the activity of NR1I2 by chemical activation. PMID 9727070
2. lovastatin (chemical) down-regulates the activity of HMGCR by chemical inhibition. PMID 6933445, PMID 1597859